Reaction: Arg-Pro-Arg-Thr-Ser-Thr-Phe + ATP = Arg-Pro-Arg-Thr-Ser-Thr-phosphate-Phe + ADP
Not balanced or not checked.
Compounds:
- Arg-Pro-Arg-Thr-Ser-Thr-Phe (MNXM167119; sabiorkM:29284)
- ATP (MNXM3; chebi:30616), C10H12N5O13P3, charge -4, SMILES NC1=NC=NC2=C1N=CN2[C@@H]1O[C@H](COP(=O)([O-])OP(=O)([O-])OP(=O)([O-])[O-])[C@@H](O)[C@H]1O
- Arg-Pro-Arg-Thr-Ser-Thr-phosphate-Phe (MNXM167120; sabiorkM:29283)
- ADP (MNXM40333; chebi:456216), C10H12N5O10P2, charge -3, SMILES NC1=NC=NC2=C1N=CN2[C@@H]1O[C@H](COP(=O)([O-])OP(=O)([O-])[O-])[C@@H](O)[C@H]1O

The same reaction in each source database:
- SABIO-RK: ATP + Arg-Pro-Arg-Thr-Ser-Thr-Phe = ADP + Arg-Pro-Arg-Thr-Ser-Thr-phosphate-Phe

Names: non-specific serine/threonine protein kinase
EC numbers: 2.7.11.1 (non-specific serine/threonine protein kinase)
Source identifiers: SABIO-RK 13735
MetaNetX MNXR132286
